Protein: cdc14
Species: Schizosaccharomyces pombe
Database: Gene Ontology annotations (PomBase)
Regulator gene: SPBC24C6.07, SIN component Cdc14

Activated targets (1):
- sid1 (SPAC9G1.09), PAK-like GC kinase Sid1: target of protein kinase activator activity, direct assay, during or as part of septation initiation signaling, PMID 11384993
